# 4-Methylajmaline
KEGG compound C22945
Also called: Nbeta-Methylajmaline

## Properties
- Formula: C21H29N2O2
- Exact mass: 341.2229
- Mol weight: 341.47

## Reactions
- S-Adenosyl-L-methionine + Ajmaline <=> S-Adenosyl-L-homocysteine + 4-Methylajmaline (R13356, EC 2.1.1.393)

## Pathways
- Indole alkaloid biosynthesis (map00901)
- Metabolic pathways (map01100)
- Biosynthesis of secondary metabolites (map01110)

## Cross-references
- PubChem: 500141076
